Organism: Homo sapiens
Source: miRTarBase
Content: experimentally tested microRNA to target interactions; genes are those of the organism named

Weak evidence from HITS-CLIP, PMID 19536157 (21):
CSTF1, THSD7A, MYO6, DMXL1, MSX2, RD3, LRRC2, SACM1L, PGAP4, LAIR1, ZNF419, NRF1, ZNF503, ZNF597, IBTK, NCS1, FGD6, CTC1, NCKAP1L, CALN1, TPCN2

Weak evidence from HITS-CLIP, PMID 23313552 (2):
- ZNF107 (zinc finger protein 107)
- MICB (MHC class I polypeptide-related sequence B)

Weak evidence from HITS-CLIP, PMID 23706177 (1):
- ZNF354B (zinc finger protein 354B)

Weak evidence from HITS-CLIP, PMID 23824327 (44):
C1R, CASTOR2, CD55, CHD4, CYP2B6, FOXK1, GAPVD1, GDF7, GEN1, GJD3, IKZF5, INO80C, KDM7A, LHFPL2, LRAT, LRRC40, METTL16, MKKS, MLXIPL, MNT, MVK, NANOS1, NOS1AP, PAIP2B, PER1,
PLEKHM3, POLR3K, PPARGC1B, RAP2B, RPLP1, SEC63, SLCO4C1, SMAD5, SMCR8, SP1, SSR3, SYVN1, TAB1, TOGARAM2, TRAPPC6A, TREM1, UHMK1, ZNF85, ZPR1

Weak evidence from HITS-CLIP, PMID 27418678 (2):
BASP1 TIAM2

Weak evidence from PAR-CLIP, HITS-CLIP, PMID 21572407 (1):
- ARID5B (AT-rich interaction domain 5B)

Weak evidence from PAR-CLIP, PMID 20371350 (9):
CADM1, COA8, PAWR, PHAX, RCC2, RPS21, RRS1, TMEM236, ZXDA

Weak evidence from PAR-CLIP, PMID 21572407 (13):
- RXRA (retinoid X receptor alpha)
- LIFR (LIF receptor subunit alpha)
- GABPA (GA binding protein transcription factor subunit alpha)
- TMEM81 (transmembrane protein 81)
- COXFA4L3 (cytochrome c oxidase associated subunit FA4L3)
- ATG2B (autophagy related 2B)
- ZNF138 (zinc finger protein 138)
- PLCL1 (phospholipase C like 1 (inactive))
- PRKACB (protein kinase cAMP-activated catalytic subunit beta)
- LRRFIP2 (LRR binding FLII interacting protein 2)
- SERTAD3 (SERTA domain containing 3)
- HOXA10 (homeobox A10)
- QKI (QKI, KH domain containing RNA binding)

Weak evidence from PAR-CLIP, PMID 22012620 (8):
ATP8B1 EFNA5 IRGQ PHC3 RAB15 STXBP5L TGIF1 UCP1

Weak evidence from PAR-CLIP, PMID 22100165 (3):
- ZNF496 (zinc finger protein 496)
- ARFGEF1 (ARF guanine nucleotide exchange factor 1)
- ANKRD12 (ankyrin repeat domain 12)

Weak evidence from PAR-CLIP, PMID 23446348 (2):
- SCD (stearoyl-CoA desaturase)
- ZSWIM6 (zinc finger SWIM-type containing 6)

Weak evidence from PAR-CLIP, PMID 23592263 (12):
ATG2A BCAT1 BCL2L2-PABPN1 CPEB2 DAZAP2 H2AC12 HSPA8 IL38 ITSN2 PABPN1 SORCS2 ZER1

Weak evidence from PAR-CLIP, PMID 23708386 (1):
CERS4

Weak evidence from PAR-CLIP, PMID 24398324 (2):
- MDM2 (MDM2 proto-oncogene)
- ZNF791 (zinc finger protein 791)

Weak evidence from PAR-CLIP, PMID 26701625 (4):
- CRKL (CRK like proto-oncogene, adaptor protein)
- REPIN1 (replication initiator 1)
- GDF15 (growth differentiation factor 15)
- FDFT1 (farnesyl-diphosphate farnesyltransferase 1)

Weak evidence from PAR-CLIP, PMID 27292025 (2):
- RNF126 (ring finger protein 126)
- GLMP (glycosylated lysosomal membrane protein)

microRNA: hsa-miR-3692-3p
